19carboncyclopropane-ACP (cpd16099) in ModelSEED biochemistry

BiGG c190cACP

Formed in:
- S-Adenosyl-L-methionine + Octadecenoyl-ACP <=> S-Adenosyl-homocysteine + H+ + 19carboncyclopropane-ACP (rxn10925)
Consumed in:
- Glycerol-3-phosphate + Myristoyl-ACP + 19carboncyclopropane-ACP <=> 2 ACP + PhosphatidicacidHpspecific (rxn10926)